8 reactions in ModelSEED biochemistry, ordered through shared intermediates.

1. 2-aminobenzenesulfonate, NADH:oxygen oxidoreductase (2,3-hydroxylating, ammonia-forming) (rxn03496): NADH + O2 + 2 H+ + Orthanilic acid => NAD + NH3 + 3-Sulfocatechol. EC 1.14.12.14
2. 3SC23OALCAL-RXN.c (rxn18918): O2 + 3-Sulfocatechol => H+ + Sulfo-Aldehydes. EC 1.13.11.-
3. 3SC23OSPON-RXN.c (rxn18919): H2O + Sulfo-Aldehydes => H+ + Sulfite + 2-Hydroxymuconate
4. 4-oxalocrotonate tautomerase (rxn24985): (2Z)-5-oxohex-2-enedioate <=> 2-Hydroxymuconate. EC 5.3.2.-; dG'0 3.9 +/- 0.2 kcal/mol (eQuilibrator)
5. 4-oxalocrotonate carboxy-lyase (rxn18926): H+ + (2Z)-5-oxohex-2-enedioate => CO2 + 2-keto-4-pentenoate. EC 4.1.1.77
6. RXN-13120.c (rxn23401): (2Z,4E)-2-hydroxyhexa-2,4-dienedioate <=> (3E)-2-oxohex-3-enedioate. dG'0 -3.9 +/- 0.2 kcal/mol (eQuilibrator)
7. unnamed reaction (rxn48231): H+ + (3E)-2-oxohex-3-enedioate => CO2 + (2Z)-2-hydroxypenta-2,4-dienoate
8. unnamed reaction (rxn45693): H2O + Sulfo-Aldehydes => H+ + Sulfite + (2Z,4E)-2-hydroxyhexa-2,4-dienedioate

Name of this MetaCyc pathway: orthanilate degradation
Classes: Aromatic Compound Degradation; Degradation/Utilization/Assimilation